Pathway figure: Previously proposed models for PAS activation and methionine-mediated PAS inactivation
Paper: Methionine Antagonizes para-Aminosalicylic Acid Activity via Affecting Folate Precursor Biosynthesis in Mycobacterium tuberculosis. Michael D. Howe, et al. Front Cell Infect Microbiol. 2018;8:399. PMC6240602, F1

Caption: Previously proposed models for PAS activation and methionine-mediated PAS inactivation. As indicated on the left, PAS is an analog of PABA (shown in a dotted box) and is a prodrug that is activated by the M. tuberculosis folate biosynthetic pathway. PAS is incorporated in lieu of PABA by FolP1 and glutamylated by FolC to form the antimetabolite HDHF which inhibits DfrA activity (indicated as red blunted arrows) (Zheng et al., ; Zhao et al., ; Minato et al., ; Dawadi et al., ). Previous work has identified N-methyl and N,N-dimethyl PAS species (methyl groups indicated with dotted red boxes) in metabolite extracts from M. tuberculosis treated with PAS (Chakraborty et al., ). As N,N-dimethylation of PAS prevents incorporation by FolP1, the resulting metabolite is inactive (shown on the right). This activity is presumed to be dependent upon an as of yet unidentified SAM-dependent methyltransferase(s). Supplementation with methionine may increase SAM pools, which could be utilized by the methyltransferase(s) to inactivate PAS, thereby conferring resistance. PAS, para-aminosalicylic acid; PABA, para-aminobenzoic acid; HDHP, 2′-hydroxy-7,8-dihydropteroate; HDHF, 2′-hydroxy-7,8-dihydrofolate; FolP1, dihydropteroate synthase; FolC, dihydrofolate synthase; DfrA, dihydrofolate reductase; MT, methyltransferase; SAM, S-adenosyl methionine; SAH, S-adenosyl homocysteine.
